Reaction: NADH + 3-oxoadipyl-CoA = (3S)-3-Hydroxyadipyl-CoA + NAD(+)
Not balanced or not checked.
Compounds:
- NADH (MNXM10; chebi:57945), C21H27N7O14P2, charge -2, SMILES NC(=O)C1=CN([C@@H]2O[C@H](COP(=O)([O-])OP(=O)([O-])OC[C@H]3O[C@@H](N4C=NC5=C4N=CN=C5N)[C@H](O)[C@@H]3O)[C@@H](O)[C@H]2O)C=CC1
- 3-oxoadipyl-CoA (MNXM1105939; chebi:57348), C27H37N7O20P3S, charge -5, SMILES CC(C)(COP(=O)([O-])OP(=O)([O-])OC[C@H]1O[C@@H](N2C=NC3=C2N=CN=C3N)[C@H](O)[C@@H]1OP(=O)([O-])[O-])[C@@H](O)C(=O)NCCC(=O)NCCSC(=O)CC(=O)CCC(=O)[O-]
- (3S)-3-Hydroxyadipyl-CoA (MNXM1363953; biggM:3hadpcoa)
- NAD(+) (MNXM8; chebi:57540), C21H26N7O14P2, charge -1, SMILES NC(=O)C1=CC=C[N+]([C@@H]2O[C@H](COP(=O)([O-])OP(=O)([O-])OC[C@H]3O[C@@H](N4C=NC5=C4N=CN=C5N)[C@H](O)[C@@H]3O)[C@@H](O)[C@H]2O)=C1

The same reaction in each source database:
- BiGG: H+ + Nicotinamide adenine dinucleotide - reduced + 3-Oxoadipyl-CoA = (3S)-3-Hydroxyadipyl-CoA + Nicotinamide adenine dinucleotide

Names: 3-hydroxyadipyl-CoA dehydrogenase (NAD+); 3-hydroxybutyryl-CoA dehydrogenase; 3-hydroxyacyl-CoA dehydrogenase
EC numbers: 1.1.1.157 (3-hydroxybutyryl-CoA dehydrogenase); 1.1.1.35 (3-hydroxyacyl-CoA dehydrogenase)
Source identifiers: BiGG HADPCOADH3
MetaNetX MNXR195448
